A compound

## Properties
  Formula: C8H7ClO3
  Exact mass: 186.0084
  Mol weight: 186.59

## Reactions
  this compound + 2-Oxoglutarate + Oxygen <=> 4-Chlorophenol + Glyoxylate + Succinate + CO2 (R05493, EC 1.14.11.-)
  2,4-Dichlorophenoxyacetate + H+ + 2 e- <=> this compound + Cl- (R05505, EC 1.97.1.-)

## Pathways
  Chlorocyclohexane and chlorobenzene degradation (map00361)
  Microbial metabolism in diverse environments (map01120)
  Degradation of aromatic compounds (map01220)

## Classification
  Pesticides > Pesticides > Plant growth regulators > Auxins

The compound described above: 4-Chlorophenoxyacetate
KEGG compound C07088
Also called: 4-CPA

## Cross-references
  CAS: 122-88-3
  PubChem: 9299
  NIKKAJI: J2.495C
